Pathway figure: Schematic representation of the signalling profiles of different B2‐adrenoceptor ligands
Paper: β‐Blockers have differential effects on the murine asthma phenotype. V J Thanawala, et al. Br J Pharmacol. 2015 Oct;172(20):4833-4846. PMC4621987, F3

Caption: Schematic representation of the signalling profiles of different β2‐adrenoceptor ligands. The figures show the relative signalling profiles of different β2‐adrenoceptor ligands based on several in vitro studies. The endogenous ligand adrenaline is assigned by convention as unbiased and is a full agonist (solid arrows) at both the cAMP and ERK1/2 activation pathways. Alprenolol is a partial agonist (dotted arrows) at both signalling pathways in comparison with adrenaline, carvedilol and propranolol are both inverse agonists (solid T‐line) at the cAMP accumulation pathway but partial agonists at the ERK1/2 activation pathway (dotted arrows). ‘a’ and ‘b’ indicate that carvedilol and propranolol activate ERK1/2 through different signalling cascades. Carvedilol activates ERK1/2 via an arrestin‐dependent pathway, while propranolol‐mediated ERK1/2 activation is arrestin independent. Nadolol is an inverse agonist at the cAMP accumulation pathway and an antagonist at the ERK1/2 activation pathway (Galandrin and Bouvier, ; Wisler et al., ; van der Westhuizen et al., ).
